SBML model, repository sybila/biodivine-boolean-models: Mammalian Cell Cycle 2006

Publication: PMID 16873462

Motivation: To understand the behaviour of complex biological regulatory networks, a proper integration of molecular data into a full-fledge formal dynamical model is ultimately required. As most available data on regulatory interactions are qualitative, logical modelling offers an interesting framework to delineate the main dynamical properties of the underlying networks. Results: Transposing a generic model of the core network controlling the mammalian cell cycle into the logical framework, we compare different strategies to explore its dynamical properties. In particular, we assess the respective advantages and limits of synchronous versus asynchronous updating assumptions to delineate the asymptotical behaviour of regulatory networks. Furthermore, we propose several intermediate strategies to optimize the computation of asymptotical properties depending on available knowledge. Availability: The mammalian cell cycle model is available in a dedicated XML format (GINML) on our website, along with our logical simulation software GINsim (http://gin.univ-mrs.fr/GINsim). Higher resolution state transitions graphs are also found on this web site (Model Repository page).

Compartments: cytosol

Species
- CycB: symbol S_1; initial 0; levels 0-1
- CycE: symbol S_2; initial 0; levels 0-1. cdk2/Cyclin E (in mammals)
- E2F: symbol S_3; initial 0; levels 0-1
- Cdc20: symbol S_4; initial 0; levels 0-1. APC/C activator protein CDC20 (Saccharomyces cerevisiae)
- CycD: symbol S_5; initial 0; levels 0-1. CycD here stands for the whole cdk4/6-Cyclin D complex.
- Rb: symbol S_6; initial 0; levels 0-1. Retinoblastoma 1 UniProt ID: P06400 Gene Name: RB1 Gene ID: 5925
- CycA: symbol S_7; initial 0; levels 0-1. cdk2/Cyclin A
- Cdh1: symbol S_8; initial 0; levels 0-1. PC/C activator protein CDH1 (Saccharomyces cerevisiae) UniProt ID: P53197
- p27: symbol S_9; initial 0; levels 0-1. cyclin-dependent kinase inhibitor 2B (CDKN2B) UniProt Accession ID: P42772 cyclin-dependent kinase inhibitor 1A (CDKN1A) UniProt Accession ID: Q6FI05 cyclin-dependent kinase inhibitor 1B (CDKN1B) UniProt
- UbcH10: symbol S_10; initial 0; levels 0-1. E2 ubiquitin conjugating enzyme UbcH10

Logical rules
- CycB: level 1 if not (S_4 = 1 or S_8 = 1); otherwise 0
   inputs: Cdh1 (inhibits), Cdc20 (inhibits)
   CycB is active in absence of its negative regulators: Cdc20 and Cdh1 [1].
- CycE: level 1 if S_3 = 1 and not (S_6 = 1); otherwise 0
   inputs: E2F (activates), Rb (inhibits)
   CycE is activated by E2F and not Rb [1].
- E2F: level 1 if S_9 = 1 and not (S_1 = 1 or S_6 = 1) or not (S_9 = 1 or S_6 = 1 or S_1 = 1 or S_7 = 1); otherwise 0
   inputs: p27 (activates), Rb (inhibits), CycB (inhibits), CycA (inhibits)
   Rb, CycA and CycB are all negative regulators. p27 is a positive regulator and is dominant over CycA [1].
- Cdc20: level 1 if S_1 = 1; otherwise 0
   inputs: CycB (activates)
   CycB activates Cdc20
- Rb: level 1 if S_9 = 1 and not (S_5 = 1 or S_1 = 1) or not (S_2 = 1 or S_9 = 1 or S_1 = 1 or S_5 = 1 or S_7 = 1); otherwise 0
   inputs: CycE (inhibits), p27 (activates), CycB (inhibits), CycD (inhibits), CycA (inhibits)
   Rb can be activated by two system conditions: when none of the cyclin's (A, B, D & E) are active, or when p27 is active and not cyclin D or cyclin B. Cyclin D and cyclin B are dominant negative regulators over the positive regulator of p27 [1].
- CycA: level 1 if S_7 = 1 and not (S_8 = 1 and S_10 = 1 or S_4 = 1 or S_6 = 1) or S_3 = 1 and not (S_8 = 1 and S_10 = 1 or S_4 = 1 or S_6 = 1); otherwise 0
   inputs: UbcH10 (regulates), E2F (activates), Cdh1 (inhibits), Rb (inhibits), CycA (activates), Cdc20 (inhibits)
   CycA is activated by itself, CycA, or E2F in the absence of its negative inhibitors. CycA's negative inhibitors are dominant over all positive regulators and are Cdc20, Rb, and a complex formed by Cdh1 and Ubc [1].
- Cdh1: level 1 if S_4 = 1 or S_9 = 1 and not (S_1 = 1) or not (S_9 = 1 or S_1 = 1 or S_7 = 1 or S_4 = 1); otherwise 0
   inputs: p27 (activates), CycB (inhibits), CycA (inhibits), Cdc20 (activates)
   The activity of Cdh1 requires the absence of CycB and CycA, which inhibit it by phosphorylation (Harper et al., 2002); Cdc20 further activates Cdh1. (Novak and Tyson,
- p27: level 1 if S_9 = 1 and not (S_5 = 1 or S_7 = 1 and S_2 = 1 or S_1 = 1) or not (S_2 = 1 or S_9 = 1 or S_1 = 1 or S_5 = 1 or S_7 = 1); otherwise 0
   inputs: CycE (regulates), p27 (activates), CycB (inhibits), CycD (inhibits), CycA (inhibits)
   p27 is active in the absence of the cyclins; when p27 is already present, it blocks the action of CycE or CycA (but not both of them) by sequestration (Coqueret, 2003).
- UbcH10: level 1 if S_10 = 1 and (S_8 = 1 and (S_1 = 1 or S_4 = 1 or S_7 = 1) or not (S_8 = 1)) or S_7 = 1 and not (S_8 = 1) or S_4 = 1 and not (S_8 = 1) or S_1 = 1 and not (S_8 = 1) or not (S_10 = 1 or S_8 = 1 or S_1 = 1 or S_4 = 1 or S_7 = 1); otherwise 0
   inputs: UbcH10 (activates), Cdh1 (dual effect), CycB (activates), Cdc20 (activates), CycA (activates)
   Ubc has one negative regulator: Cdh1. This negative regulator can be overcome if Ubc is already active and one of its substrates, either Cdc20, CycA or CycB are active [1].